Eltrombopag olamine (JAN/USAN)
KEGG drug D03978
Also called: Promacta (TN)

Properties
Formula: C25H22N4O4. (C2H7NO)2
Exact mass: 564.2696
Mol weight: 564.63

Efficacy
Antithrombocytopenia, Thrombopoietin receptor agonist

Diseases
Chronic immune thrombocytopenia
Aplastic anemia

Targets
MPL (TPOR, CD110)

Pathways of the targets
Cytokine-cytokine receptor interaction (hsa04060)
JAK-STAT signaling pathway (hsa04630)

Interactions
Transporter inhibition: ABCG2, SLCO1B1
Enzyme inhibition: UGT1A1, UGT1A3, UGT1A4, UGT1A6, UGT1A9, UGT2B7, UGT2B15

Classification
Anatomical Therapeutic Chemical (ATC) classification > B BLOOD AND BLOOD FORMING ORGANS > B02 ANTIHEMORRHAGICS > B02B VITAMIN K AND OTHER HEMOSTATICS > B02BX Other systemic hemostatics > B02BX05 Eltrombopag
USP drug classification > Blood Products and Modifiers > Blood Products and Modifiers, Other > Eltrombopag Olamine
Therapeutic category of drugs in Japan > 3  Agents affecting metabolism > 39  Other agents affecting metabolism > 399  Miscellaneous > 3999  Others
Target-based classification of drugs > Signaling molecules and receptors > Cytokine receptors > CSF and other factor receptors > MPL (TPOR, CD110)
New drug approvals in the USA [br08319.html] > New molecular entities and new therapeutic biological products
New drug approvals in Europe [br08329.html] > European public assessment reports (EPAR) authorised medicine
New drug approvals in Japan [br08318.html] > Drugs with new active ingredients
New drug approvals in the USA, Europe and Japan [br08328.html] > Approval dates by FDA, EMA and PMDA
Pharmacogenomic biomarkers [br08341.html] > Polymorphisms and mutations affecting drug response

Comment
Treatment of chemotherapy-induced thrombocytopenia and treatment of immune thrombocytopenic purpura
Therapeutic category: 3999
ATC code: B02BX05
Chemical structure group: DG03297
Product (DG03297): D03978<JP/US> D12815<US>

Cross-references
CAS: 496775-62-3
PubChem: 47205962
LigandBox: D03978
